# 17alpha-hydroxyprogesterone
Type: small molecule
Organism: Homo sapiens
Identifier: CHEBI:17252

Targets:
- 17alpha-hydroxyprogesterone (small molecule) up-regulates the quantity of 11-deoxycortisol (small molecule) as its precursor. PMID 25855791
- 17alpha-hydroxyprogesterone (small molecule) up-regulates the quantity of androst-4-ene-3,17-dione (small molecule) as its precursor. PMID 17192295